Kinetic measurements of one enzymatic reaction
Canis familiaris: trans-1,2-dihydrobenzene-1,2-diol dehydrogenase (EC 1.3.1.20), DHDH (Q9TV68). Source: Purification and characterization of dimeric dihydrodiol dehydrogenase from dog liver (PMID 7852295).
  - forward direction; tissue liver; rate law Michaelis-Menten; pH 7.5, 25 °C; concentration(NADPH) 0.0001 M, Vmax 7.967e-05 mol s^-1 g^-1, Vmax/Km(2,3-Pentanedione) 0.6167 l g^-1 s^-1, Km(2,3-Pentanedione) 0.00013 M
Rattus norvegicus: estradiol 17beta-dehydrogenase (EC 1.1.1.62), Akr1c1 (Q3MHS3). Source: Molecular cloning of a novel type of rat cytoplasmic 17beta-hydroxysteroid dehydrogenase distinct from the type 5 isozyme (PMID 16788056).
  - forward direction; tissue liver; rate law Michaelis-Menten; recombinant; pH 7.4, 25 °C; Km(2,3-Pentanedione) 5.7e-05 M, kcat/Km(2,3-Pentanedione) 2500 M^-1 s^-1, kcat 0.1467 s^-1, concentration(NADPH) 0.0001 M

Reaction: 2 H+ + 2 NADPH + 2,3-Pentanedione <-> 2 NADP+ + 2,3-Pentanediol (SABIO-RK)